Ketogenic Metabolic Therapy, Without Chemo or Radiation, for the Long-Term Management of IDH1-Mutant Glioblastoma: An 80-Month Follow-Up Case Report
Ketogenic Metabolic Therapy, Without Chemo or Radiation, for the Long-Term Management of IDH1-Mutant Glioblastoma: An 80-Month Follow-Up Case Report. Thomas N. Seyfried, et al. Front Nutr. 2021;8:682243. PMC8200410, F6

KMT/IDH1 synergistic interaction for targeting GBM energy metabolism. KMT can reduce glucose availability for glycolysis while also interfering with the glutaminolysis pathway. Glutamine-driven mitochondrial substrate-level phosphorylation (mSLP), in the glutaminolysis pathway, is a major source of ATP synthesis for GBM cells (, ). The glutaminolysis pathway (red) becomes dominant in tumor cells with inefficient OxPhos and that express the dimeric PKM2 isoform. PKM2 is expressed in GBM and produces less ATP through glycolysis than does the PKM1 isoform (–). The elevation of ketone bodies (β-hydroxybutyrate and acetoacetate) through KMT could indirectly reduce ATP synthesis through the succinate CoA ligase (SUCL) reaction by diverting CoA from succinate to acetoacetate. The IDH1 mutation could further reduce ATP synthesis through mSLP by increasing synthesis of 2-hydroxyglutarate from α-ketoglutarate and thus reducing the succinyl CoA substrate for the SUCL reaction (, ). Besides its potential effect in reducing glutaminolysis, 2-hydroxyglutarate can also target multiple HIF1α-responsive genes and enzymes in the glycolysis pathway thus limiting synthesis of metabolites and one-carbon metabolism needed for rapid tumor growth (, , , ). The down-regulation of Hif1-α-regulated lactate dehydrogenase A (LDHA), through the action of both KMT and the IDH1 mutation, would reduce extracellular lactate levels thus reducing microenvironment inflammation and tumor cell invasion. Hence, the simultaneous inhibition of glycolysis and glutaminolysis through the synergistic effects of KMT and the IDH1 mutation will stress the majority of signaling pathways necessary for rapid GBM growth. BDH, β-hydroxybutyrate dehydrogenase; FAD, flavin adenine dinucleotide; GLSc, glutaminase, cytosolic; GLSm, glutaminase; mitochondrial; GLUD, glutamate dehydrogenase; GOT2, aspartate aminotransferase; KGDHC, α-ketoglutarate dehydrogenase complex; LDHA, lactate dehydrogenase A; NME, nucleoside diphosphate kinase; OXCT1, succinyl-CoA:3-ketoacid coenzyme A transferase 1; PC, pyruvate carboxylase; PDH, pyruvate dehydrogenase; PEP, phosphoenolpyruvate; PKM2, pyruvate kinase M2; SDH, succinate dehydrogenase; SUCL, succinate-CoA ligase. Reprinted with modifications from Seyfried et al. ().

Candidate Homo sapiens genes, from OCR of the figure and alias matching: ROS1, OXCT1, LDHA, GOT2
